NDC80 (SGD:S000001406)
Organism: Saccharomyces cerevisiae S288C
Type: Gene Ontology causal activity model

Annotated activities:
- CPX-548 has microtubule binding; occurs in kinetochore [direct assay: PMID 39485274]
- NDC80 acts in protein localization to kinetochore [mutant phenotype: PMID 19893618]
- NDC80 acts in protein localization to kinetochore (input STU1) [mutant phenotype: PMID 19952112]
- NDC80 acts in chromosome segregation [mutant phenotype: PMID 11266451]
Other statements:
- NDC80 (contributes to microtubule binding) [direct assay: PMID 17195848]
- NDC80 (located in condensed chromosome, centromeric region) [direct assay: PMID 11266451]
- NDC80 (located in kinetochore) [mutant phenotype: PMID 11179222]
- NDC80 (part of Ndc80 complex) [physical interaction: PMID 11179222]